Glycine biosynthesis in Colwellia psychrerythraea (strain 34H / ATCC BAA-681) (Vibrio psychroerythus)

Class: Amino-acid biosynthesis

Sub-pathway: glycine from L-serine
Step 1 of 1: Serine hydroxymethyltransferase 1, gene glyA1 (CPS_0728), UniProt Q488N6, EC 2.1.2.1
  (6R)-5,10-methylene-5,6,7,8-tetrahydrofolate + glycine + H2O = (6S)-5,6,7,8-tetrahydrofolate + L-serine [RHEA:15481]
  Cofactors: pyridoxal 5'-phosphate
  Location: Cytoplasm
  Function: Catalyzes the reversible interconversion of serine and glycine with tetrahydrofolate (THF) serving as the one-carbon carrier. This reaction serves as the major source of one-carbon groups required for the biosynthesis of purines, thymidylate, methionine, and other important biomolecules. Also exhibits THF-independent aldolase activity toward beta-hydroxyamino acids, producing glycine and aldehydes, via a retro-aldol mechanism.
  Evidence for the pathway: by sequence model
Step 1 of 1: Serine hydroxymethyltransferase 2, gene glyA2 (CPS_2477), UniProt Q481S6, EC 2.1.2.1
  (6R)-5,10-methylene-5,6,7,8-tetrahydrofolate + glycine + H2O = (6S)-5,6,7,8-tetrahydrofolate + L-serine [RHEA:15481]
  Cofactors: pyridoxal 5'-phosphate
  Location: Cytoplasm
  Evidence for the pathway: by sequence model
Step 1 of 1: Serine hydroxymethyltransferase 3, gene glyA3 (CPS_3844), UniProt Q47XG4, EC 2.1.2.1
  (6R)-5,10-methylene-5,6,7,8-tetrahydrofolate + glycine + H2O = (6S)-5,6,7,8-tetrahydrofolate + L-serine [RHEA:15481]
  Cofactors: pyridoxal 5'-phosphate
  Location: Cytoplasm
  Function: Catalyzes the reversible interconversion of serine and glycine with tetrahydrofolate (THF) serving as the one-carbon carrier. This reaction serves as the major source of one-carbon groups required for the biosynthesis of purines, thymidylate, methionine, and other important biomolecules. Also exhibits THF-independent aldolase activity toward beta-hydroxyamino acids, producing glycine and aldehydes, via a retro-aldol mechanism.
  Evidence for the pathway: by sequence model
Step 1 of 1: Serine hydroxymethyltransferase 4, gene glyA4 (CPS_4031), UniProt Q47WY2, EC 2.1.2.1
  (6R)-5,10-methylene-5,6,7,8-tetrahydrofolate + glycine + H2O = (6S)-5,6,7,8-tetrahydrofolate + L-serine [RHEA:15481]
  Cofactors: pyridoxal 5'-phosphate
  Location: Cytoplasm
  Function: Catalyzes the reversible interconversion of serine and glycine with tetrahydrofolate (THF) serving as the one-carbon carrier. This reaction serves as the major source of one-carbon groups required for the biosynthesis of purines, thymidylate, methionine, and other important biomolecules. Also exhibits THF-independent aldolase activity toward beta-hydroxyamino acids, producing glycine and aldehydes, via a retro-aldol mechanism.
  Evidence for the pathway: by sequence model
